Pathway figure: Pathways controlling ferroptosis, necroptosis, and pyroptosis
Paper: Ferroptosis, necroptosis, and pyroptosis in anticancer immunity. Rong Tang, et al. J Hematol Oncol. 2020;13:110. PMC7418434, F1
Automatic matches of the figure's words to Homo sapiens gene names (unchecked): GPX4, NLRP3, MLKL, RIPK1, RIPK3, NEK7

Caption: Pathways controlling ferroptosis, necroptosis, and pyroptosis. Xc-complex imports cystine, which is used to synthesize glutathione. Glutathione is used by GPX4 to prevent lipid reactive oxygen species accumulation. In this context, the normal expression and function of Xc-complex and GPX4 are essential for the inhibition of ferroptosis under physiological conditions. Gasdermins form membrane pores to cause pyroptosis. The following three pathways have been confirmed to induce pyroptosis in mammals: (1) NLRP3/ASC/caspase-1/GSDMD axis, (2) caspase-4/5/11/GSDMD axis, and (3) caspase-3/GSDME axis. Membrane-associated MLKL induces necroptosis. When the function of caspase-8 is inhibited, the binding of TNF-α and its receptor could promote the assembly of a RIPK1-RIPK3-MLKL signaling complex. RIPK3-mediated phosphorylation of MLKL leads to MLKL translocation to the plasma membrane to trigger membrane damage. As a result of membrane damage, potassium ion outflow could further activate NLRP3 through NEK7, which may be a crosstalk with pyroptosis pathway
